# RutR2 - Pseudomonadaceae

Organism: Pseudomonadaceae
Source: RegPrecise 3
Regulator type: Transcription factor
Regulation mode: repressor
Genomes: Pseudomonas putida KT2440 (2 genes); Pseudomonas aeruginosa PAO1 (7 genes); Pseudomonas fluorescens Pf-5 (5 genes); Pseudomonas entomophila L48 (5 genes)
Most common sites: TCCTGTCAGTCCTGACAAGA, TCCTGACCGGGGCGACAGGC, TCCTGTCAGCGCTGACAGGA, TCCTGTCATCGGTGACAGGA, TCCTGTCACCGATGACAGGA, TCCTGTCAGGCCTGACAAGA

Regulated gene orthologs, most conserved first:
- pydP (Pyrimidine permease in reductive pathway): 4 of 4 genomes (PP4035, PA0443, PFL_2549, PSEEN3254)
- pydC (Beta-ureidopropionase (EC 3.5.1.6)): 4 of 4 genomes (PP4034, PA0444, PFL_2550, PSEEN3255)
- pydB (Dihydropyrimidinase (EC 3.5.2.2)): 3 of 4 genomes (PA0441, PFL_2548, PSEEN3253)
- pydX (Pyridine nucleotide-disulphide oxidoreductase associated with reductive pyrimidine catabolism): 3 of 4 genomes (PA0440, PFL_2547, PSEEN3252)
- pydA (Dihydropyrimidine dehydrogenase [NADP+] (EC 1.3.1.2); Dihydroorotate dehydrogenase (EC 1.3.3.1)): 3 of 4 genomes (PA0439, PFL_2546, PSEEN3251)
- codB (Cytosine permease): 1 of 4 genomes (PA0438)
- codA (Cytosine deaminase protein): 1 of 4 genomes (PA0437)

Biological process: Pyrimidine utilization
Effector: Uracil
Regulator family: TetR
